Or5ak23 (MGI:MGI:3030827)
GO-CAM causal activity model. Organism: Mus musculus.

Annotated activities:
- Or5ak23 acts causally upstream of or within G protein-coupled receptor signaling pathway [sequence alignment: PMID 14611657]
- Or5ak23 acts causally upstream of or within sensory perception of smell [sequence alignment: PMID 14611657]
- Or5ak23 has olfactory receptor activity [sequence alignment: PMID 14611657]
Other statements:
- Or5ak23 (located in membrane) [sequence alignment: PMID 14611657]